A mathematical model (Saccharomyces cerevisiae)

147. hexokinase (D-glucose:ATP): ATP [intracellular] [intracellular] + D-glucose [intracellular] [intracellular] <=> ADP [intracellular] [intracellular] + aldehydo-D-glucose 6-phosphate [intracellular] [intracellular] + H+ [intracellular] [intracellular]
   modifiers: ADP [intracellular] [intracellular], aldehydo-D-glucose 6-phosphate [intracellular] [intracellular], ATP [intracellular] [intracellular], D-glucose [intracellular] [intracellular], H+ [intracellular] [intracellular]
   rate = intracellular * function_147(Keq_r_0573, Vmax_r_0573, intracellular, kmp_s_0400r_0573, kmp_s_0410r_0573, kmp_s_0763_br_0573, kms_s_0446r_0573, kms_s_0545r_0573, s_0400, s_0410, s_0446, s_0545, s_0763_b)
   with Keq_r_0573 = 2000, Vmax_r_0573 = 1.99579, kmp_s_0400r_0573 = 1.71907, kmp_s_0410r_0573 = 0.549, kmp_s_0763_br_0573 = 0.549, kms_s_0446r_0573 = 1.09208, kms_s_0545r_0573 = 0.0987587
   GENE_ASSOCIATION:(YCL040W or YFR053C or YGL253W)
148. histidinol dehydrogenase: L-histidinol [intracellular] [intracellular] + 2 NAD(+) [intracellular] [intracellular] + water [intracellular] [intracellular] <=> 3 H+ [intracellular] [intracellular] + L-histidine [intracellular] [intracellular] + 2 NADH [intracellular] [intracellular]
   modifiers: H+ [intracellular] [intracellular], L-histidine [intracellular] [intracellular], L-histidinol [intracellular] [intracellular], NAD(+) [intracellular] [intracellular], NADH [intracellular] [intracellular], water [intracellular] [intracellular]
   rate = intracellular * function_148(Keq_r_0575, Vmax_r_0575, intracellular, kmp_s_0763_br_0575, kmp_s_0911r_0575, kmp_s_1087r_0575, kms_s_0915r_0575, kms_s_1082r_0575, kms_s_1434_br_0575, s_0763_b, s_0911, s_0915, s_1082, s_1087, s_1434_b)
   with Keq_r_0575 = 0.00110373, Vmax_r_0575 = 0.688047, kmp_s_0763_br_0575 = 0.549, kmp_s_0911r_0575 = 0.549, kmp_s_1087r_0575 = 0.0867353, kms_s_0915r_0575 = 0.549, kms_s_1082r_0575 = 1.50326, kms_s_1434_br_0575 = 0.549
   GENE_ASSOCIATION:YCL030C
149. histidinol-phosphatase: L-histidinol phosphate [intracellular] [intracellular] + water [intracellular] [intracellular] <=> L-histidinol [intracellular] [intracellular] + phosphate [intracellular] [intracellular]
   modifiers: L-histidinol [intracellular] [intracellular], L-histidinol phosphate [intracellular] [intracellular], phosphate [intracellular] [intracellular], water [intracellular] [intracellular]
   rate = intracellular * function_149(Keq_r_0576, Vmax_r_0576, intracellular, kmp_s_0915r_0576, kmp_s_1207r_0576, kms_s_0916r_0576, kms_s_1434_br_0576, s_0915, s_0916, s_1207, s_1434_b)
   with Keq_r_0576 = 1.1, Vmax_r_0576 = 0.32109, kmp_s_0915r_0576 = 0.549, kmp_s_1207r_0576 = 0.549, kms_s_0916r_0576 = 0.549, kms_s_1434_br_0576 = 0.549
   GENE_ASSOCIATION:YFR025C
150. histidinol-phosphate transaminase: 3-(imidazol-4-yl)-2-oxopropyl dihydrogen phosphate [intracellular] [intracellular] + L-glutamate [intracellular] [intracellular] <=> 2-oxoglutarate [intracellular] [intracellular] + L-histidinol phosphate [intracellular] [intracellular]
   modifiers: 2-oxoglutarate [intracellular] [intracellular], 3-(imidazol-4-yl)-2-oxopropyl dihydrogen phosphate [intracellular] [intracellular], L-glutamate [intracellular] [intracellular], L-histidinol phosphate [intracellular] [intracellular]
   rate = intracellular * function_150(Keq_r_0577, Vmax_r_0577, intracellular, kmp_s_0185r_0577, kmp_s_0916r_0577, kms_s_0212r_0577, kms_s_0899r_0577, s_0185, s_0212, s_0899, s_0916)
   with Keq_r_0577 = 1.1, Vmax_r_0577 = 0.32109, kmp_s_0185r_0577 = 0.549, kmp_s_0916r_0577 = 0.549, kms_s_0212r_0577 = 0.549, kms_s_0899r_0577 = 0.549
   GENE_ASSOCIATION:YIL116W
151. homoacontinate hydratase: but-1-ene-1,2,4-tricarboxylic acid [intracellular] [intracellular] + water [intracellular] [intracellular] <=> homoisocitrate(3-) [intracellular] [intracellular]
   modifiers: but-1-ene-1,2,4-tricarboxylic acid [intracellular] [intracellular], homoisocitrate(3-) [intracellular] [intracellular], water [intracellular] [intracellular]
   rate = intracellular * function_151(Keq_r_0581, Vmax_r_0581, intracellular, kmp_s_0800r_0581, kms_s_0468r_0581, kms_s_1434_br_0581, s_0468, s_0800, s_1434_b)
   with Keq_r_0581 = 2.00364, Vmax_r_0581 = 0.731504, kmp_s_0800r_0581 = 0.549, kms_s_0468r_0581 = 0.549, kms_s_1434_br_0581 = 0.549
   GENE_ASSOCIATION:YDR234W
152. homocitrate synthase: 2-oxoglutarate [intracellular] [intracellular] + acetyl-CoA [intracellular] [intracellular] + water [intracellular] [intracellular] <=> coenzyme A [intracellular] [intracellular] + H+ [intracellular] [intracellular] + homocitrate(3-) [intracellular] [intracellular]
   modifiers: 2-oxoglutarate [intracellular] [intracellular], acetyl-CoA [intracellular] [intracellular], coenzyme A [intracellular] [intracellular], H+ [intracellular] [intracellular], homocitrate(3-) [intracellular] [intracellular], water [intracellular] [intracellular]
   rate = intracellular * function_152(Keq_r_0582, Vmax_r_0582, intracellular, kmp_s_0514r_0582, kmp_s_0763_br_0582, kmp_s_0798r_0582, kms_s_0185r_0582, kms_s_0380r_0582, kms_s_1434_br_0582, s_0185, s_0380, s_0514, s_0763_b, s_0798, s_1434_b)
   with Keq_r_0582 = 1.1, Vmax_r_0582 = 2.1945, kmp_s_0514r_0582 = 0.549, kmp_s_0763_br_0582 = 0.549, kmp_s_0798r_0582 = 0.549, kms_s_0185r_0582 = 0.549, kms_s_0380r_0582 = 0.549, kms_s_1434_br_0582 = 0.549
   GENE_ASSOCIATION: or (YDL131W or YDL182W)
153. homoisocitrate dehydrogenase: homoisocitrate(3-) [intracellular] [intracellular] + NAD(+) [intracellular] [intracellular] <=> 2-oxaloglutaric acid [intracellular] [intracellular] + H+ [intracellular] [intracellular] + NADH [intracellular] [intracellular]
   modifiers: 2-oxaloglutaric acid [intracellular] [intracellular], H+ [intracellular] [intracellular], homoisocitrate(3-) [intracellular] [intracellular], NAD(+) [intracellular] [intracellular], NADH [intracellular] [intracellular]
   rate = intracellular * function_153(Keq_r_0585, Vmax_r_0585, intracellular, kmp_s_0180r_0585, kmp_s_0763_br_0585, kmp_s_1087r_0585, kms_s_0800r_0585, kms_s_1082r_0585, s_0180, s_0763_b, s_0800, s_1082, s_1087)
   with Keq_r_0585 = 0.0348439, Vmax_r_0585 = 1.60929, kmp_s_0180r_0585 = 0.549, kmp_s_0763_br_0585 = 0.549, kmp_s_1087r_0585 = 0.0867353, kms_s_0800r_0585 = 0.549, kms_s_1082r_0585 = 1.50326
   GENE_ASSOCIATION:YIL094C
154. homoserine dehydrogenase (NADH): H+ [intracellular] [intracellular] + L-aspartate 4-semialdehyde [intracellular] [intracellular] + NADH [intracellular] [intracellular] <=> L-homoserine [intracellular] [intracellular] + NAD(+) [intracellular] [intracellular]
   modifiers: H+ [intracellular] [intracellular], L-aspartate 4-semialdehyde [intracellular] [intracellular], L-homoserine [intracellular] [intracellular], NAD(+) [intracellular] [intracellular], NADH [intracellular] [intracellular]
   rate = intracellular * function_154(Keq_r_0586, Vmax_r_0586, intracellular, kmp_s_0919r_0586, kmp_s_1082r_0586, kms_s_0763_br_0586, kms_s_0886r_0586, kms_s_1087r_0586, s_0763_b, s_0886, s_0919, s_1082, s_1087)
   with Keq_r_0586 = 34.7263, Vmax_r_0586 = 9.81316, kmp_s_0919r_0586 = 0.549, kmp_s_1082r_0586 = 1.50326, kms_s_0763_br_0586 = 0.549, kms_s_0886r_0586 = 0.549, kms_s_1087r_0586 = 0.0867353
   GENE_ASSOCIATION:YJR139C
155. homoserine kinase: ATP [intracellular] [intracellular] + L-homoserine [intracellular] [intracellular] <=> ADP [intracellular] [intracellular] + H+ [intracellular] [intracellular] + O-phospho-L-homoserine [intracellular] [intracellular]
   modifiers: ADP [intracellular] [intracellular], ATP [intracellular] [intracellular], H+ [intracellular] [intracellular], L-homoserine [intracellular] [intracellular], O-phospho-L-homoserine [intracellular] [intracellular]
   rate = intracellular * function_155(Keq_r_0588, Vmax_r_0588, intracellular, kmp_s_0400r_0588, kmp_s_0763_br_0588, kmp_s_1122r_0588, kms_s_0446r_0588, kms_s_0919r_0588, s_0400, s_0446, s_0763_b, s_0919, s_1122)
   with Keq_r_0588 = 0.950614, Vmax_r_0588 = 8.76037, kmp_s_0400r_0588 = 1.71907, kmp_s_0763_br_0588 = 0.549, kmp_s_1122r_0588 = 0.549, kms_s_0446r_0588 = 1.09208, kms_s_0919r_0588 = 0.549
   GENE_ASSOCIATION:YHR025W
156. homoserine O-trans-acetylase: acetyl-CoA [intracellular] [intracellular] + L-homoserine [intracellular] [intracellular] <=> coenzyme A [intracellular] [intracellular] + O-acetyl-L-homoserine [intracellular] [intracellular]
   modifiers: acetyl-CoA [intracellular] [intracellular], coenzyme A [intracellular] [intracellular], L-homoserine [intracellular] [intracellular], O-acetyl-L-homoserine [intracellular] [intracellular]
   rate = intracellular * function_156(Keq_r_0589, Vmax_r_0589, intracellular, kmp_s_0514r_0589, kmp_s_1117r_0589, kms_s_0380r_0589, kms_s_0919r_0589, s_0380, s_0514, s_0919, s_1117)
   with Keq_r_0589 = 1.1, Vmax_r_0589 = 0.67221, kmp_s_0514r_0589 = 0.549, kmp_s_1117r_0589 = 0.549, kms_s_0380r_0589 = 0.549, kms_s_0919r_0589 = 0.549
   GENE_ASSOCIATION:YNL277W
157. hydroxymethylglutaryl CoA reductase: 3-hydroxy-3-methylglutaryl-CoA [intracellular] [intracellular] + 2 H+ [intracellular] [intracellular] + 2 NADPH [intracellular] [intracellular] <=> (R)-mevalonate [intracellular] [intracellular] + coenzyme A [intracellular] [intracellular] + 2 NADP(+) [intracellular] [intracellular]
   modifiers: (R)-mevalonate [intracellular] [intracellular], 3-hydroxy-3-methylglutaryl-CoA [intracellular] [intracellular], coenzyme A [intracellular] [intracellular], H+ [intracellular] [intracellular], NADP(+) [intracellular] [intracellular], NADPH [intracellular] [intracellular]
   rate = intracellular * function_157(Keq_r_0598, Vmax_r_0598, intracellular, kmp_s_0031r_0598, kmp_s_0514r_0598, kmp_s_1091r_0598, kms_s_0225r_0598, kms_s_0763_br_0598, kms_s_1096r_0598, s_0031, s_0225, s_0514, s_0763_b, s_1091, s_1096)
   with Keq_r_0598 = 2.00364, Vmax_r_0598 = 0.3762, kmp_s_0031r_0598 = 0.549, kmp_s_0514r_0598 = 0.549, kmp_s_1091r_0598 = 0.549, kms_s_0225r_0598 = 0.549, kms_s_0763_br_0598 = 0.549, kms_s_1096r_0598 = 0.549
   GENE_ASSOCIATION:(YLR450W or YML075C)
158. hydroxymethylglutaryl CoA synthase: acetoacetyl-CoA [intracellular] [intracellular] + acetyl-CoA [intracellular] [intracellular] + water [intracellular] [intracellular] <=> 3-hydroxy-3-methylglutaryl-CoA [intracellular] [intracellular] + coenzyme A [intracellular] [intracellular] + H+ [intracellular] [intracellular]
   modifiers: 3-hydroxy-3-methylglutaryl-CoA [intracellular] [intracellular], acetoacetyl-CoA [intracellular] [intracellular], acetyl-CoA [intracellular] [intracellular], coenzyme A [intracellular] [intracellular], H+ [intracellular] [intracellular], water [intracellular] [intracellular]
   rate = intracellular * function_158(Keq_r_0599, Vmax_r_0599, intracellular, kmp_s_0225r_0599, kmp_s_0514r_0599, kmp_s_0763_br_0599, kms_s_0374r_0599, kms_s_0380r_0599, kms_s_1434_br_0599, s_0225, s_0374, s_0380, s_0514, s_0763_b, s_1434_b)
   with Keq_r_0599 = 1.1, Vmax_r_0599 = 0.3762, kmp_s_0225r_0599 = 0.549, kmp_s_0514r_0599 = 0.549, kmp_s_0763_br_0599 = 0.549, kms_s_0374r_0599 = 0.549, kms_s_0380r_0599 = 0.549, kms_s_1434_br_0599 = 0.549
   GENE_ASSOCIATION:YML126C
159. Imidazole-glycerol-3-phosphate synthase: 5-[(5-phospho-1-deoxy-D-ribulos-1-ylamino)methylideneamino]-1-(5-phospho-D-ribosyl)imidazole-4-carboxamide [intracellular] [intracellular] + L-glutamine [intracellular] [intracellular] <=> 5-amino-1-(5-phospho-D-ribosyl)imidazole-4-carboxamide [intracellular] [intracellular] + D-erythro-1-(imidazol-4-yl)glycerol 3-phosphate [intracellular] [intracellular] + H+ [intracellular] [intracellular] + L-glutamate [intracellular] [intracellular]
   modifiers: 5-[(5-phospho-1-deoxy-D-ribulos-1-ylamino)methylideneamino]-1-(5-phospho-D-ribosyl)imidazole-4-carboxamide [intracellular] [intracellular], 5-amino-1-(5-phospho-D-ribosyl)imidazole-4-carboxamide [intracellular] [intracellular], D-erythro-1-(imidazol-4-yl)glycerol 3-phosphate [intracellular] [intracellular], H+ [intracellular] [intracellular], L-glutamate [intracellular] [intracellular], L-glutamine [intracellular] [intracellular]
   rate = intracellular * function_159(Keq_r_0604, Vmax_r_0604, intracellular, kmp_s_0317r_0604, kmp_s_0532r_0604, kmp_s_0763_br_0604, kmp_s_0899r_0604, kms_s_0315r_0604, kms_s_0907r_0604, s_0315, s_0317, s_0532, s_0763_b, s_0899, s_0907)
   with Keq_r_0604 = 0.331541, Vmax_r_0604 = 0.871524, kmp_s_0317r_0604 = 0.549, kmp_s_0532r_0604 = 0.549, kmp_s_0763_br_0604 = 0.549, kmp_s_0899r_0604 = 0.549, kms_s_0315r_0604 = 0.549, kms_s_0907r_0604 = 0.549
   GENE_ASSOCIATION:YBR248C
160. imidazoleglycerol-phosphate dehydratase: D-erythro-1-(imidazol-4-yl)glycerol 3-phosphate [intracellular] [intracellular] <=> 3-(imidazol-4-yl)-2-oxopropyl dihydrogen phosphate [intracellular] [intracellular] + water [intracellular] [intracellular]
   modifiers: 3-(imidazol-4-yl)-2-oxopropyl dihydrogen phosphate [intracellular] [intracellular], D-erythro-1-(imidazol-4-yl)glycerol 3-phosphate [intracellular] [intracellular], water [intracellular] [intracellular]
   rate = intracellular * function_160(Keq_r_0605, Vmax_r_0605, intracellular, kmp_s_0212r_0605, kmp_s_1434_br_0605, kms_s_0532r_0605, s_0212, s_0532, s_1434_b)
   with Keq_r_0605 = 0.6039, Vmax_r_0605 = 0.229349, kmp_s_0212r_0605 = 0.549, kmp_s_1434_br_0605 = 0.549, kms_s_0532r_0605 = 0.549
   GENE_ASSOCIATION:YOR202W
161. IMP cyclohydrolase: 5-formamido-1-(5-phospho-D-ribosyl)imidazole-4-carboxamide [intracellular] [intracellular] <=> IMP [intracellular] [intracellular] + water [intracellular] [intracellular]
   modifiers: 5-formamido-1-(5-phospho-D-ribosyl)imidazole-4-carboxamide [intracellular] [intracellular], IMP [intracellular] [intracellular], water [intracellular] [intracellular]
   rate = intracellular * function_161(Keq_r_0606, Vmax_r_0606, intracellular, kmp_s_0816r_0606, kmp_s_1434_br_0606, kms_s_0325r_0606, s_0325, s_0816, s_1434_b)
   with Keq_r_0606 = 0.6039, Vmax_r_0606 = 0.560996, kmp_s_0816r_0606 = 0.549, kmp_s_1434_br_0606 = 0.549, kms_s_0325r_0606 = 0.549
   GENE_ASSOCIATION:(YLR028C or YMR120C)
162. IMP dehydrogenase: IMP [intracellular] [intracellular] + NAD(+) [intracellular] [intracellular] + water [intracellular] [intracellular] <=> 5'-xanthylic acid [intracellular] [intracellular] + H+ [intracellular] [intracellular] + NADH [intracellular] [intracellular]
   modifiers: 5'-xanthylic acid [intracellular] [intracellular], H+ [intracellular] [intracellular], IMP [intracellular] [intracellular], NAD(+) [intracellular] [intracellular], NADH [intracellular] [intracellular], water [intracellular] [intracellular]
   rate = intracellular * function_162(Keq_r_0607, Vmax_r_0607, intracellular, kmp_s_0306r_0607, kmp_s_0763_br_0607, kmp_s_1087r_0607, kms_s_0816r_0607, kms_s_1082r_0607, kms_s_1434_br_0607, s_0306, s_0763_b, s_0816, s_1082, s_1087, s_1434_b)
   with Keq_r_0607 = 0.063468, Vmax_r_0607 = 0.501598, kmp_s_0306r_0607 = 0.549, kmp_s_0763_br_0607 = 0.549, kmp_s_1087r_0607 = 0.0867353, kms_s_0816r_0607 = 0.549, kms_s_1082r_0607 = 1.50326, kms_s_1434_br_0607 = 0.549
   GENE_ASSOCIATION:(YHR216W or YLR432W)
163. indole-3-glycerol-phosphate synthase: 1-(2-carboxyphenylamino)-1-deoxy-D-ribulose 5-phosphate [intracellular] [intracellular] + H+ [intracellular] [intracellular] <=> 1-C-(indol-3-yl)glycerol 3-phosphate [intracellular] [intracellular] + carbon dioxide [intracellular] [intracellular] + water [intracellular] [intracellular]
   modifiers: 1-(2-carboxyphenylamino)-1-deoxy-D-ribulose 5-phosphate [intracellular] [intracellular], 1-C-(indol-3-yl)glycerol 3-phosphate [intracellular] [intracellular], carbon dioxide [intracellular] [intracellular], H+ [intracellular] [intracellular], water [intracellular] [intracellular]
   rate = intracellular * function_163(Keq_r_0608, Vmax_r_0608, intracellular, kmp_s_0088r_0608, kmp_s_0470r_0608, kmp_s_1434_br_0608, kms_s_0078r_0608, kms_s_0763_br_0608, s_0078, s_0088, s_0470, s_0763_b, s_1434_b)
   with Keq_r_0608 = 1.1, Vmax_r_0608 = 0.187549, kmp_s_0088r_0608 = 0.549, kmp_s_0470r_0608 = 1, kmp_s_1434_br_0608 = 0.549, kms_s_0078r_0608 = 0.549, kms_s_0763_br_0608 = 0.549
   GENE_ASSOCIATION:YKL211C
164. inorganic diphosphatase: diphosphate [intracellular] [intracellular] + water [intracellular] [intracellular] <=> H+ [intracellular] [intracellular] + 2 phosphate [intracellular] [intracellular]
   modifiers: diphosphate [intracellular] [intracellular], H+ [intracellular] [intracellular], phosphate [intracellular] [intracellular], water [intracellular] [intracellular]
   rate = intracellular * function_164(Keq_r_0610, Vmax_r_0610, intracellular, kmp_s_0763_br_0610, kmp_s_1207r_0610, kms_s_0605r_0610, kms_s_1434_br_0610, s_0605, s_0763_b, s_1207, s_1434_b)
   with Keq_r_0610 = 0.6039, Vmax_r_0610 = 3.2032, kmp_s_0763_br_0610 = 0.549, kmp_s_1207r_0610 = 0.549, kms_s_0605r_0610 = 0.549, kms_s_1434_br_0610 = 0.549
   GENE_ASSOCIATION:YBR011C or YMR267W
165. inositolphosphotransferase: 1D-myo-inositol 1-phosphate [intracellular] [intracellular] + mannosylinositol phosphorylceramide [intracellular] [intracellular] <=> inositol phosphomannosylinositol phosphoceramide [intracellular] [intracellular]
   modifiers: 1D-myo-inositol 1-phosphate [intracellular] [intracellular], inositol phosphomannosylinositol phosphoceramide [intracellular] [intracellular], mannosylinositol phosphorylceramide [intracellular] [intracellular]
   rate = intracellular * function_165(Keq_r_0618, Vmax_r_0618, intracellular, kmp_s_0824r_0618, kms_s_0128r_0618, kms_s_1013r_0618, s_0128, s_0824, s_1013)
   with Keq_r_0618 = 2.00364, Vmax_r_0618 = 0.00127051, kmp_s_0824r_0618 = 0.549, kms_s_0128r_0618 = 0.549, kms_s_1013r_0618 = 0.549
   GENE_ASSOCIATION:YDR072C
166. IPC synthase: 1D-myo-inositol 1-phosphate [intracellular] [intracellular] + N-(24-hydroxytetracosanyl)sphinganine [intracellular] [intracellular] <=> inositol-P-ceramide B [intracellular] [intracellular]
   modifiers: 1D-myo-inositol 1-phosphate [intracellular] [intracellular], inositol-P-ceramide B [intracellular] [intracellular], N-(24-hydroxytetracosanyl)sphinganine [intracellular] [intracellular]
   rate = intracellular * function_166(Keq_r_0621, Vmax_r_0621, intracellular, kmp_s_0828r_0621, kms_s_0128r_0621, kms_s_1060r_0621, s_0128, s_0828, s_1060)
   with Keq_r_0621 = 2.00364, Vmax_r_0621 = 0.00127051, kmp_s_0828r_0621 = 0.549, kms_s_0128r_0621 = 0.549, kms_s_1060r_0621 = 0.549
   GENE_ASSOCIATION:YKL004W
167. isocitrate dehydrogenase (NADP): isocitrate(3-) [intracellular] [intracellular] + NADP(+) [intracellular] [intracellular] <=> 2-oxoglutarate [intracellular] [intracellular] + carbon dioxide [intracellular] [intracellular] + NADPH [intracellular] [intracellular]
   modifiers: 2-oxoglutarate [intracellular] [intracellular], carbon dioxide [intracellular] [intracellular], isocitrate(3-) [intracellular] [intracellular], NADP(+) [intracellular] [intracellular], NADPH [intracellular] [intracellular]
   rate = intracellular * function_167(Keq_r_0630, Vmax_r_0630, intracellular, kmp_s_0185r_0630, kmp_s_0470r_0630, kmp_s_1096r_0630, kms_s_0847r_0630, kms_s_1091r_0630, s_0185, s_0470, s_0847, s_1091, s_1096)
   with Keq_r_0630 = 1.1, Vmax_r_0630 = 6.98167, kmp_s_0185r_0630 = 0.549, kmp_s_0470r_0630 = 1, kmp_s_1096r_0630 = 0.549, kms_s_0847r_0630 = 0.549, kms_s_1091r_0630 = 0.549
   GENE_ASSOCIATION:YLR174W or YDL066W or YNL009W
168. isocitrate lyase: isocitrate(3-) [intracellular] [intracellular] <=> glyoxylate [intracellular] [intracellular] + succinate(2-) [intracellular] [intracellular]
   modifiers: glyoxylate [intracellular] [intracellular], isocitrate(3-) [intracellular] [intracellular], succinate(2-) [intracellular] [intracellular]
   rate = intracellular * function_168(Keq_r_0633, Vmax_r_0633, intracellular, kmp_s_0749r_0633, kmp_s_1338r_0633, kms_s_0847r_0633, s_0749, s_0847, s_1338)
   with Keq_r_0633 = 0.6039, Vmax_r_0633 = 1.22649, kmp_s_0749r_0633 = 0.549, kmp_s_1338r_0633 = 0.549, kms_s_0847r_0633 = 0.549
   GENE_ASSOCIATION:YER065C
169. isoleucine transaminase: (S)-3-methyl-2-oxopentanoate [intracellular] [intracellular] + L-glutamate [intracellular] [intracellular] <=> 2-oxoglutarate [intracellular] [intracellular] + L-isoleucine [intracellular] [intracellular]
   modifiers: (S)-3-methyl-2-oxopentanoate [intracellular] [intracellular], 2-oxoglutarate [intracellular] [intracellular], L-glutamate [intracellular] [intracellular], L-isoleucine [intracellular] [intracellular]
   rate = intracellular * function_169(Keq_r_0634, Vmax_r_0634, intracellular, kmp_s_0185r_0634, kmp_s_0920r_0634, kms_s_0058r_0634, kms_s_0899r_0634, s_0058, s_0185, s_0899, s_0920)
   with Keq_r_0634 = 1.1, Vmax_r_0634 = 0.73304, kmp_s_0185r_0634 = 0.549, kmp_s_0920r_0634 = 0.549, kms_s_0058r_0634 = 0.549, kms_s_0899r_0634 = 0.549
   GENE_ASSOCIATION:YJR148W or YHR208W
170. isopentenyl-diphosphate D-isomerase: isopentenyl diphosphate [intracellular] [intracellular] <=> prenyl diphosphate [intracellular] [intracellular]
   modifiers: isopentenyl diphosphate [intracellular] [intracellular], prenyl diphosphate [intracellular] [intracellular]
   rate = intracellular * function_170(Keq_r_0638, Vmax_r_0638, intracellular, kmp_s_1257r_0638, kms_s_0850r_0638, s_0850, s_1257)
   with Keq_r_0638 = 1.1, Vmax_r_0638 = 0.025113, kmp_s_1257r_0638 = 0.549, kms_s_0850r_0638 = 0.549
   GENE_ASSOCIATION:YPL117C
171. ketol-acid reductoisomerase (2-aceto-2-hydroxybutanoate): (S)-2-acetyl-2-hydroxybutanoate [intracellular] [intracellular] + H+ [intracellular] [intracellular] + NADPH [intracellular] [intracellular] <=> (2R,3R)-2,3-dihydroxy-3-methylpentanoate [intracellular] [intracellular] + NADP(+) [intracellular] [intracellular]
   modifiers: (2R,3R)-2,3-dihydroxy-3-methylpentanoate [intracellular] [intracellular], (S)-2-acetyl-2-hydroxybutanoate [intracellular] [intracellular], H+ [intracellular] [intracellular], NADP(+) [intracellular] [intracellular], NADPH [intracellular] [intracellular]
   rate = intracellular * function_171(Keq_r_0640, Vmax_r_0640, intracellular, kmp_s_0007r_0640, kmp_s_1091r_0640, kms_s_0042r_0640, kms_s_0763_br_0640, kms_s_1096r_0640, s_0007, s_0042, s_0763_b, s_1091, s_1096)
   with Keq_r_0640 = 2.00364, Vmax_r_0640 = 1.15192, kmp_s_0007r_0640 = 0.549, kmp_s_1091r_0640 = 0.549, kms_s_0042r_0640 = 0.549, kms_s_0763_br_0640 = 0.549, kms_s_1096r_0640 = 0.549
   GENE_ASSOCIATION:YLR355C
172. L-alanine transaminase: L-glutamate [intracellular] [intracellular] + pyruvate [intracellular] [intracellular] <=> 2-oxoglutarate [intracellular] [intracellular] + L-alanine [intracellular] [intracellular]
   modifiers: 2-oxoglutarate [intracellular] [intracellular], L-alanine [intracellular] [intracellular], L-glutamate [intracellular] [intracellular], pyruvate [intracellular] [intracellular]
   rate = intracellular * function_172(Keq_r_0647, Vmax_r_0647, intracellular, kmp_s_0185r_0647, kmp_s_0863r_0647, kms_s_0899r_0647, kms_s_1277r_0647, s_0185, s_0863, s_0899, s_1277)
   with Keq_r_0647 = 9.96691, Vmax_r_0647 = 3.2494, kmp_s_0185r_0647 = 0.549, kmp_s_0863r_0647 = 0.549, kms_s_0899r_0647 = 0.549, kms_s_1277r_0647 = 0.0605905
   GENE_ASSOCIATION:YLR089C
173. L-aminoadipate-semialdehyde dehydrogenase (NADH): ATP [intracellular] [intracellular] + H+ [intracellular] [intracellular] + L-2-aminoadipate(2-) [intracellular] [intracellular] + NADH [intracellular] [intracellular] <=> AMP [intracellular] [intracellular] + diphosphate [intracellular] [intracellular] + L-allysine [intracellular] [intracellular] + NAD(+) [intracellular] [intracellular]
   modifiers: AMP [intracellular] [intracellular], ATP [intracellular] [intracellular], diphosphate [intracellular] [intracellular], H+ [intracellular] [intracellular], L-2-aminoadipate(2-) [intracellular] [intracellular], L-allysine [intracellular] [intracellular], NAD(+) [intracellular] [intracellular], NADH [intracellular] [intracellular]
   rate = intracellular * function_173(Keq_r_0650, Vmax_r_0650, intracellular, kmp_s_0434r_0650, kmp_s_0605r_0650, kmp_s_0867r_0650, kmp_s_1082r_0650, kms_s_0446r_0650, kms_s_0763_br_0650, kms_s_0861r_0650, kms_s_1087r_0650, s_0434, s_0446, s_0605, s_0763_b, s_0861, s_0867, s_1082, s_1087)
   with Keq_r_0650 = 21.9885, Vmax_r_0650 = 4.53532, kmp_s_0434r_0650 = 1.25956, kmp_s_0605r_0650 = 0.549, kmp_s_0867r_0650 = 0.549, kmp_s_1082r_0650 = 1.50326, kms_s_0446r_0650 = 1.09208, kms_s_0763_br_0650 = 0.549, kms_s_0861r_0650 = 0.549, kms_s_1087r_0650 = 0.0867353
   GENE_ASSOCIATION:(YBR115C and YGL154C)
174. L-glutamate 5-semialdehyde dehydratase: L-glutamic 5-semialdehyde [intracellular] [intracellular] <=> 1-pyrroline-5-carboxylate [intracellular] [intracellular] + H+ [intracellular] [intracellular] + water [intracellular] [intracellular]
   modifiers: 1-pyrroline-5-carboxylate [intracellular] [intracellular], H+ [intracellular] [intracellular], L-glutamic 5-semialdehyde [intracellular] [intracellular], water [intracellular] [intracellular]
   rate = intracellular * function_174(Keq_r_0657, Vmax_r_0657, intracellular, kmp_s_0120r_0657, kmp_s_0763_br_0657, kmp_s_1434_br_0657, kms_s_0905r_0657, s_0120, s_0763_b, s_0905, s_1434_b)
   with Keq_r_0657 = 0.331541, Vmax_r_0657 = 0.706853, kmp_s_0120r_0657 = 0.549, kmp_s_0763_br_0657 = 0.549, kmp_s_1434_br_0657 = 0.549, kms_s_0905r_0657 = 0.549
   GENE_ASSOCIATION:
175. L-hydroxyproline dehydrogenase (NADP): NADP(+) [intracellular] [intracellular] + trans-4-hydroxy-L-proline [intracellular] [intracellular] <=> 1-pyrroline-3-hydroxy-5-carboxylic acid [intracellular] [intracellular] + 2 H+ [intracellular] [intracellular] + NADPH [intracellular] [intracellular]
   modifiers: 1-pyrroline-3-hydroxy-5-carboxylic acid [intracellular] [intracellular], H+ [intracellular] [intracellular], NADP(+) [intracellular] [intracellular], NADPH [intracellular] [intracellular], trans-4-hydroxy-L-proline [intracellular] [intracellular]
   rate = intracellular * function_175(Keq_r_0660, Vmax_r_0660, intracellular, kmp_s_0118r_0660, kmp_s_0763_br_0660, kmp_s_1096r_0660, kms_s_1091r_0660, kms_s_1379r_0660, s_0118, s_0763_b, s_1091, s_1096, s_1379)
   with Keq_r_0660 = 0.331541, Vmax_r_0660 = 3.30329, kmp_s_0118r_0660 = 0.549, kmp_s_0763_br_0660 = 0.549, kmp_s_1096r_0660 = 0.549, kms_s_1091r_0660 = 0.549, kms_s_1379r_0660 = 0.549
   GENE_ASSOCIATION:YHR037W
176. L-hydroxyproline reductase (NAD): 1-pyrroline-3-hydroxy-5-carboxylic acid [intracellular] [intracellular] + 2 H+ [intracellular] [intracellular] + NADH [intracellular] [intracellular] <=> NAD(+) [intracellular] [intracellular] + trans-4-hydroxy-L-proline [intracellular] [intracellular]
   modifiers: 1-pyrroline-3-hydroxy-5-carboxylic acid [intracellular] [intracellular], H+ [intracellular] [intracellular], NAD(+) [intracellular] [intracellular], NADH [intracellular] [intracellular], trans-4-hydroxy-L-proline [intracellular] [intracellular]
   rate = intracellular * function_176(Keq_r_0661, Vmax_r_0661, intracellular, kmp_s_1082r_0661, kmp_s_1379r_0661, kms_s_0118r_0661, kms_s_0763_br_0661, kms_s_1087r_0661, s_0118, s_0763_b, s_1082, s_1087, s_1379)
   with Keq_r_0661 = 63.2537, Vmax_r_0661 = 3.30332, kmp_s_1082r_0661 = 1.50326, kmp_s_1379r_0661 = 0.549, kms_s_0118r_0661 = 0.549, kms_s_0763_br_0661 = 0.549, kms_s_1087r_0661 = 0.0867353
   GENE_ASSOCIATION:YER023W
177. L-threonine deaminase: L-threonine [intracellular] [intracellular] <=> 2-oxobutanoate [intracellular] [intracellular] + ammonium [intracellular] [intracellular]
   modifiers: 2-oxobutanoate [intracellular] [intracellular], ammonium [intracellular] [intracellular], L-threonine [intracellular] [intracellular]
   rate = intracellular * function_177(Keq_r_0667, Vmax_r_0667, intracellular, kmp_s_0183r_0667, kmp_s_0430r_0667, kms_s_0949r_0667, s_0183, s_0430, s_0949)
   with Keq_r_0667 = 0.331541, Vmax_r_0667 = 0.196349, kmp_s_0183r_0667 = 0.549, kmp_s_0430r_0667 = 0.549, kms_s_0949r_0667 = 1
   GENE_ASSOCIATION:YCL064C or YER086W
178. lanosterol synthase: (S)-2,3-epoxysqualene [intracellular] [intracellular] <=> lanosterol [intracellular] [intracellular]
   modifiers: (S)-2,3-epoxysqualene [intracellular] [intracellular], lanosterol [intracellular] [intracellular]
   rate = intracellular * function_178(Keq_r_0673, Vmax_r_0673, intracellular, kmp_s_0963r_0673, kms_s_0040r_0673, s_0040, s_0963)
   with Keq_r_0673 = 1.1, Vmax_r_0673 = 0.01254, kmp_s_0963r_0673 = 0.549, kms_s_0040r_0673 = 0.549
   GENE_ASSOCIATION:YHR072W

This is Stanford2013 - Kinetic model of yeast metabolic network (standard) (BioModels BIOMD0000000496).

Organism: Saccharomyces cerevisiae
Publication: PMID 24324546
Annotated as: GO:0008152, GO:1901576

Stanford2013 - Kinetic model of yeast metabolic network (standard)
Large-scale model construction based on a logical layering of data such as reaction fluxes, metabolite concentrations, and kinetic constants.
This model is described in the article:
Systematic construction of kinetic models from genome-scale metabolic networks.
Stanford NJ, Lubitz T, Smallbone K, Klipp E, Mendes P, Liebermeister W.
PLoS ONE 2013; 8(11): e79195
Abstract:
The quantitative effects of environmental and genetic perturbations on metabolism can be studied in silico using kinetic models. We present a strategy for large-scale model construction based on a logical layering of data such as reaction fluxes, metabolite concentrations, and kinetic constants. The resulting models contain realistic standard rate laws and plausible parameters, adhere to the laws of thermodynamics, and reproduce a predefined steady state. These features have not been simultaneously achieved by previous workflows. We demonstrate the advantages and limitations of the workflow by translating the yeast consensus metabolic network into a kinetic model. Despite crudely selected data, the model shows realistic control behaviour, a stable dynamic, and realistic response to perturbations in extracellular glucose concentrations. The paper concludes by outlining how new data can continuously be fed into the workflow and how iterative model building can assist in directing experiments.
[corrections made to the model compared to the paper, optional] (part 7 of 16)